Schematic model of SOCS-1 induction in a TLR4/MyD88-dependent and IFN-Beta-dependent signaling pathway
A MyD88–JAK1–STAT1 complex directly induces SOCS-1 expression in macrophages infected with Group A Streptococcus. Jinghua Wu, et al. Cell Mol Immunol. 2015 May;12(3):373-383. PMC4654310, F6

Schematic model of SOCS-1 induction in a TLR4/MyD88-dependent and IFN-β-dependent signaling pathway. SOCS, suppressor of cytokine signaling; TLR, Toll-like receptor.

Possible Homo sapiens genes, matched automatically to the figure's text: TLR4, JAK1, MYD88, STAT1
